Ortholog: DNA-repair protein XRCC3
KEGG ortholog K10880
Symbol: XRCC3

## Pathways
Homologous recombination (map03440)

## Diseases
Breast cancer (H00031)
Melanoma (H00038)

## Functional classification
KEGG Orthology (KO) > Brite Hierarchies > Protein families: genetic information processing > DNA repair and recombination proteins
DNA repair and recombination proteins > Eukaryotic type > DSBR (double strand breaks repair) > HR (homologous recombination) > RecA family proteins

## Genes in model organisms
Homo sapiens (human): XRCC3
Mus musculus (house mouse): Xrcc3
Drosophila melanogaster (fruit fly): spn-B
Arabidopsis thaliana (thale cress): XRCC3
Rattus norvegicus (rat): Xrcc3
Danio rerio (zebrafish): xrcc3
Oryza sativa japonica (Japanese rice): 4329686

## References
Sage JM et al. Discovery of a novel function for human Rad51: maintenance of the mitochondrial genome. J Biol Chem 285:18984-90 (2010) doi:10.1074/jbc.M109.099846
